A lipid-related gene of Macaca mulatta (LIPID MAPS Proteome Database).

Together, these records describe Vta1, vesicle (multivesicular body) trafficking 1 (Macaca mulatta).